# Il1rl1
Organism: Mus musculus
Protein name: Interleukin-1 receptor-like 1

Ligands in cell-cell communication lists:
1. Il33 (Interleukin-33): listed by Baccin 2020, CellTalkDB, ConnectomeDB2025, NicheNet v1, OmniPath ligrecextra, Yuzwa 2016; inferred from the human pair; predicted; stimulation; Interleukin; secreted ligand; curators' verdict: correct; PMID 16286016, 19996325, 20926795, 29763370, 29247993, 17145710, 19439663, 23980170, 19559631, 18450470, 19836339
2. Hapln1 (Hyaluronan and proteoglycan link protein 1): listed by LIANA mouse consensus
3. Il1b (Interleukin-1 beta): listed by NicheNet v1; predicted
4. Ltf (Lactotransferrin): listed by LIANA mouse consensus